enabled by styxl2 Drer
GO-CAM causal activity model. Organism: Danio rerio.
Gene products: styxl2

Activities:
1. activity of styxl2 [mutant phenotype: PMID 38829202]
   is causally upstream of or within regulation of sarcomere organization [mutant phenotype: PMID 38829202]